Possible Homo sapiens genes, matched automatically to the figure's text: COCH

Caption: Possible effects of glyphosate treatment of glyphosate-senstive plants on shikimic acid pathway metabolites considered to be important in defense. Products of the shikimic acid pathway involved in plant defenses are outlined by boxes. Metabolites and metabolic groups in red have been demonstrated or are hypothesized to be reduced in GS plants after glyphosate treatment. Of these, only isoflavonoid phytoalexins from bean and soybean and lignin deposition in bean have been examined for effects of glyphosate (and only in GS plants). Those in black are expected to increase after glyphosate treatment. Protocatechuic acid has been demonstrated to increase in GS plant tissue after glyphosate treatment. **EPSPS: 5-enolpyruvylshikimic acid-3-phosphate synthase, the site of glyphosate action.
Paper: Glyphosate Effects on Plant Mineral Nutrition, Crop Rhizosphere Microbiota, and Plant Disease in Glyphosate-Resistant Crops. Stephen O. Duke, et al. J Agric Food Chem. 2012 Oct 24;60(42):10375-10397. PMC3479986, F8
Pathway figure: Possible effects of glyphosate treatment of glyphosate-senstive plants on shikimic acid pathway metabolites considered to be important in defense
